# Integrin alpha-L (gene ITGAL, UniProt P61625, BMDBP01602)

Organism: Bos taurus
Type: enzyme
General function: Involved in calcium ion binding
Specific function: Integrin alpha-L/beta-2 is a receptor for ICAM1, ICAM2, ICAM3 and ICAM4. Integrin alpha-L/beta-2 is also a receptor for F11R. Involved in a variety of immune phenomena including leukocyte-endothelial cell interaction, cytotoxic T-cell mediated killing, and antibody dependent killing by granulocytes and monocytes. Contributes to natural killer cell cytotoxicity. Involved in leukocyte adhesion and transmigration of leukocytes including T-cells and neutrophils. Required for generation of common lymphoid progenitor cells in bone marrow, indicating the role in lymphopoiesis. Integrin alpha-L/beta-2 in association with ICAM3, contributes to apoptotic neutrophil phagocytosis by macrophages.

## Associated metabolites
Calcium; Magnesium